EC 3.1.25.1: deoxyribonuclease (pyrimidine dimer) (BRENDA) (part 2 of 2)
Reaction: endonucleolytic cleavage near pyrimidine dimers to products with 5'-phosphate

Yarosh, D.B. Enhanced DNA repair of cyclobutane pyrimidine dimers changes the biological response to UV-B radiation (2002), Mutat. Res., 509, 221-226.
Organisms: Tequatrovirus T4
Natural substrates and products: DNA + H2O -> ? (application of the enzyme to humans suffering the disease xeroderma pigmentosum due to DNA damage by UV radiation reverses the defective repair in these cells, the enzyme influences DNA repair, mutagenesis, and cell signaling, enhanced DNA repair of cyclobutane pyrimidine dimers changes the biological response to UV-B radiation, overview)
Substrates and products: DNA + H2O -> ? (excision of pyrimidine dimers produced within duplex DNA by UV radiation)
Application: medicine (application of the enzyme packaged in an engineered liposome delivery vehicle to humans suffering the disease xeroderma pigmentosum due to DNA damage by UV radiation reverses the defective repair in these cells, it traverses the stratum corneum, reaches the nuclei of living skin cells, and enhances the repair of UV-induced cyclobutane pyrimidine dimers); molecular biology (UV-induced cell damage in xeroderma pigmentosa cells can be repaired by properly delivered T4 endonuclease V and can be used as a model for investigation of DNA repair, mutagenesis, and cell signaling without manipulation of the genome)
Names used: T4 endonuclease V

Takasawa, K.; Masutani, C.; Hanaoka, F.; Iwai, S. Chemical synthesis and translesion replication of a cis-syn cyclobutane thymine-uracil dimer (2004), Nucleic Acids Res., 32, 1738-1745.
Organisms: Tequatrovirus T4
Substrates and products: dsDNA + H2O -> ? (excision of cyclobutane pyrimidine dimers TT and TU, the latter being a cis-syn cyclobutane thymine-uracil dimer, produced within duplex DNA by UV radiation with equal efficiency, U is derived from C which becomes deaminated by UV radiation); synthesis of cis-syn cyclobutane thymine-uracil dimer, determination of cyclobutane dimer structure by NMR spectroscopy
Metals and ions: NaCl
pH optimum: 7.5 (assay at)
Temperature optimum: 37 °C (assay at)
Names used: bacteriophage T4 endonuclease V; T4 endonuclease V

Kim Sang, H.; Lee Jae, Y.; Kim, J. Characterization of a wide range base-damage-endonuclease activity of mammalian rpS3 (2005), Biochem. Biophys. Res. Commun., 328, 962-967.
Organisms: Homo sapiens, Mus musculus
Substrates and products: DNA containing apurinic/apyrimidinic sites + H2O -> ? (the enzyme is endonucleolytically active on AP sites generated from pyrimidine dimers cleaving phosphodiester bonds of the damaged DNAs with broad specificity) [Mus musculus, Homo sapiens]; UV-radiation damaged DNA + H2O -> ? (the enzyme endonucleolytically nicks UV-irradiated DNA and cleaves phosphodiester bonds of the damaged DNAs with broad substrate specificity, higher activity with supercoiled, damaged DNA compared to relaxed, damaged DNA) [Homo sapiens]; UV-radiation damaged DNA + H2O -> ? (the enzyme is endonucleolytically nicks UV-irradiated DNA and cleaving phosphodiester bonds of the damaged DNAs with broad substrate specificity, higher activity with supercoiled, damaged DNA compared to relaxed, damaged DNA) [Mus musculus]; UV-radiation damaged PM2 phage DNA + H2O -> ? (the DNA contains thymine glycol) [Mus musculus, Homo sapiens]
Inhibitors (-): Mg2+ (inhibits the enzyme activity with DNA containing apurinic/apyrimidinic sites, but not with UV-radiation damaged DNA) [Homo sapiens, Mus musculus]; the enzyme is sensitive to high salt concentrations [Homo sapiens]
Specific activity: fmol nicks per min [Mus musculus, Homo sapiens]
Source tissue: HeLa cell [Homo sapiens]; MPC-11 cell (plasmacytoma cell line) [Mus musculus]
Subunits: x * 26700, SDS-PAGE [Mus musculus, Homo sapiens]
Molecular weight: 26700 Da (x * 26700, SDS-PAGE) [Mus musculus, Homo sapiens]
pH optimum: 8-9 [Mus musculus, Homo sapiens]
pH range: 8-9 (sharp decrease below pH 8.0) [Mus musculus, Homo sapiens]
Temperature optimum: 37 °C (assay at) [Mus musculus, Homo sapiens]
Thermal stability: 70 °C (5 min, inactivation) [Mus musculus, Homo sapiens]
Storage: -70°C, purified enzyme, 20 mM Tris-HCl, pH 8.0, 0.1 mM EDTA, 0.01% Triton X-100, 50 mM KCl, 6 months, loss of 55% activity [Mus musculus, Homo sapiens]
Purification: native enzyme [Mus musculus]; recombinant enzyme [Homo sapiens]
Names used: ApeI [Homo sapiens]; endonuclease II [Homo sapiens]; endonuclease III [Mus musculus]; ribosomal protein S3 [Mus musculus, Homo sapiens]; rpS3 [Mus musculus, Homo sapiens]; type I AP endonuclease [Mus musculus, Homo sapiens]

Minko, I.G.; Kurtz, A.J.; Croteau, D.L.; Van Houten, B.; Harris, T.M.; Lloyd, R.S. Initiation of repair of DNA-polypeptide cross-links by the UvrABC nuclease (2005), Biochemistry, 44, 3000-3009.
Organisms: Thermotoga maritima, [Bacillus] caldotenax
Natural substrates and products: damaged DNA containing nucleotide cross-links + H2O -> ? (initiation of nucleotide excision repair of DNA-polypeptide cross-links by the UvrABC nuclease) [[Bacillus] caldotenax, Thermotoga maritima]
Substrates and products: damaged DNA containing nucleotide cross-links + H2O -> ? (initiation of nucleotide excision repair of DNA-polypeptide cross-links by the UvrABC nuclease, engineering of DNA-peptide or DNA-protein cross-links via linkage at an acrolein-derived gamma-hydroxypropanodeoxyguanosine adduct and an apurinic/apyrimidinic site, the linked peptides are KWKK and KFHEKHHSHRGY, and the protein is the 16 kDa T4 pyrimidine dimer glycosylase/apurinic/apyrimidinic site lyase, incision at the eighth phosphodiester bond 5' of the lesion) [[Bacillus] caldotenax, Thermotoga maritima]
Metals and ions: Mg2+ [[Bacillus] caldotenax, Thermotoga maritima]
pH optimum: 7.5 (assay at) [[Bacillus] caldotenax, Thermotoga maritima]
Temperature optimum: 55 °C (assay at) [[Bacillus] caldotenax, Thermotoga maritima]
Cloning: overexpression [[Bacillus] caldotenax, Thermotoga maritima]
Names used: UvrA [[Bacillus] caldotenax]; UvrABC nuclease [[Bacillus] caldotenax, Thermotoga maritima]; UvrB [[Bacillus] caldotenax]; UvrC [Thermotoga maritima]

Feng, H.; Klutz, A.; Cao, W. Active site plasticity of endonuclease V from Salmonella typhimurium (2005), Biochemistry, 44, 675-683.
Organisms: Salmonella enterica subsp. enterica serovar Typhimurium, Salmonella enterica subsp. enterica serovar Typhimurium 14028
Protein: gene endo V [Salmonella enterica subsp. enterica serovar Typhimurium, Salmonella enterica subsp. enterica serovar Typhimurium 14028]
Natural substrates and products: the enzyme initiates repair of deaminated bases in damaged DNA by making a nucleolytic incision one nucleotide away from the 3' side of the lesion [Salmonella enterica subsp. enterica serovar Typhimurium, Salmonella enterica subsp. enterica serovar Typhimurium 14028]
Substrates and products: substrate specificity, the enzyme performs single-turnover on cleavage of double-stranded or single-stranded deoxynucleotide-containing DNA, the enzyme cleaves deoxyinosine- or deoxyxanthosine-containing DNA with similar nicking activity for the substrates, tight binding to nicking products, deoxyuridine-containing DNA is only slightly acepted as substrate when it is in excess, the active site of the enzyme can accomodate pyrimidine-containing mismatches, the plastic nature of the active site allows the enzyme to enfold both pyrimidine and purine deaminated lesions or base pair mismatches, overview [Salmonella enterica subsp. enterica serovar Typhimurium, Salmonella enterica subsp. enterica serovar Typhimurium 14028]; oligonucleotide DNA + H2O -> ? [Salmonella enterica subsp. enterica serovar Typhimurium, Salmonella enterica subsp. enterica serovar Typhimurium 14028]
Metals and ions: Ca2+ (activates) [Salmonella enterica subsp. enterica serovar Typhimurium]; Mg2+ (activates) [Salmonella enterica subsp. enterica serovar Typhimurium]; Mn2+ (activates) [Salmonella enterica subsp. enterica serovar Typhimurium]; the enzyme requires a metal ion for activity [Salmonella enterica subsp. enterica serovar Typhimurium]
Variants: D35A (site-directed mutagenesis, the mutant shows no deoxyinosine cleavage activity) [Salmonella enterica subsp. enterica serovar Typhimurium]
pH optimum: 7.4 (assay at) [Salmonella enterica subsp. enterica serovar Typhimurium]
Temperature optimum: 37 °C (assay at) [Salmonella enterica subsp. enterica serovar Typhimurium]
Cloning: gene endo V, expression of wild-type and mutant C-terminally His-tagged enzymes in Escherichia coli strain BL21(DE3) [Salmonella enterica subsp. enterica serovar Typhimurium]
Purification: recombinant wild-type and mutant C-terminally His-tagged enzymes from Escherichia coli strain BL21(DE3) by nickel chelating affinity chromatography to homogeneity [Salmonella enterica subsp. enterica serovar Typhimurium]
Names used: endonuclease V [Salmonella enterica subsp. enterica serovar Typhimurium]; the enzyme belongs to the endonuclease V family [Salmonella enterica subsp. enterica serovar Typhimurium]

Yang, Z.; Colis, L.C.; Basu, A.K.; Zou, Y. Recognition and incision of gamma-radiation-induced cross-linked guanine-thymine tandem lesion G[8,5-Me]T by UvrABC nuclease (2005), Chem. Res. Toxicol., 18, 1339-1346.
Organisms: Escherichia coli
Reaction and mechanism: endonucleolytic cleavage near pyrimidine dimers to products with 5'-phosphate (reaction mechanisms of UvrA, UvrB, and UvrC)
Natural substrates and products: the enzyme is involved in nucleotide excision repair of damaged DNA removing various types of bulky and distorting DNA adducts induced by UV radiation, process initiation is performed by UvrA, nicking by UvrB, which also recruits UvrC that catalyzes both the 3' and 5' incisions
Substrates and products: DNA with a C8 guanine adduct of N-acetyl-2-aminofluorene + H2O -> ?; DNA with gamma-radiation-induced cross-linked guanine-thymine tandem lesion G[8,5-Me]T + H2O -> ? (the DNA substrate contains a covalent bond between C8 of the guanine and the 5-methyl carbon of the 3'-thymine, formed by X-radiation); DNA with gamma-radiation-induced cross-linked thymine-thymine lesion T[6,4]T + H2O -> ? (6-4 pyrimidine-pyrimidone photoproduct); the enzyme is involved in nucleotide excision repair of damaged DNA removing various types of bulky and distorting DNA adducts induced by UV radiation, process initiation is performed by UvrA, nicking by UvrB, which also recruits UvrC that catalyzes both the 3' and 5' incisions, substrate recognition and reaction mechanism, overview
Metals and ions: KCl; Mg2+
KM: DNA-enzyme binding kinetics
pH optimum: 7.5 (assay at)
Temperature optimum: 37 °C (assay at)
Cloning: overexpression of UvrA, UvrB, and UvrC
Purification: recombinant UvrA, UvrB, and UvrC
Names used: UvrA; UvrABC nuclease; UvrB; UvrC

Kuchel, J.M.; Barnetson, R.S.; Halliday, G.M. Cyclobutane pyrimidine dimer formation is a molecular trigger for solar-simulated ultraviolet radiation-induced suppression of memory immunity in humans (2005), Photochem. Photobiol. Sci., 4, 577-582.
Organisms: Tequatrovirus T4
Natural substrates and products: UV-damaged DNA containing cyclobutane pyrimidine dimers -> ? (the T4 enzyme, in so called T4N5 liposomes, repairs UV radiation-induced cyclobutane pyrimidine dimers in DNA of epidermal dendritic cells of human skin which reduces the infiltration of macrophages into irradiated human epidermis and leads to memory immunosuppression in humans, overview)
Substrates and products: UV-damaged DNA containing cyclobutane pyrimidine dimers -> ? (the T4 enzyme, in so called T4N5 liposomes, repairs UV radiation-induced cyclobutane pyrimidine dimers in DNA of epidermal dendritic cells of human skin)
Localisation: membrane
Names used: endonuclease V; T4 endonuclease V; T4N5

Jiang, Y.; Rabbi, M.; Kim, M.; Ke, C.; Lee, W.; Clark, R.L.; Mieczkowski, P.A.; Marszalek, P.E. UVA generates pyrimidine dimers in DNA directly (2009), Biophys. J., 96, 1151-1158.
Organisms: Escherichia coli
Natural substrates and products: enzyme detects apurinic/apyrimidinic site base paired with adenine; enzyme detects cyclobutane pyrimidine dimers (DNA lesions) caused by UVA irradiation; UVA light directly generates a significant number of cyclobutane pyrimidine dimers as detected by a combined action of endonuclease IV and T4 endonuclease V; supercoiled DNA + H2O -> ?
Specific activity: T4 endonuclease V has both DNA glycosylase and AP-lyase activity, which means that it has the same endonucleolytic activity as Escherichia coli endonuclease IV to cleave the phosphodiester bond at apurinic/apyrimidinic sites
Source tissue: commercial preparation
Temperature optimum: 37 °C (assay at)
Application: molecular biology (the enzyme is used as a gold standard for detection and/or calibration of DNA lesions (T4 endonuclease V-sensitive sites) caused by UVA damage)
Names used: T4 endonuclease V

Hacker, E.; Muller, H.K.; Hayward, N.; Fahey, P.; Walker, G. Enhancement of DNA repair using topical T4 endonuclease V does not inhibit melanoma formation in Cdk4(R24C/R24C)/Tyr-Nras(Q61K) mice following neonatal UVR (2010), Pigment Cell Melanoma Res., 23, 121-128.
Organisms: Mus musculus
Function: treatment of Cdk4R24C/R24C/NrasQ61K mice topically with the T4 endonuclease V DNA repair enzyme immediately prior to neonatal ultraviolet radiation exposure has a powerful effect in exacerbating melanoma development in the mouse model, overview. Dimericine reduces the incidence of basal-cell and squamous cell carcinoma. No difference in penetrance or age of onset of melanoma after neonatal UVR between Dimericine-treated and control animals, although the drug reduces DNA damage and cellular proliferation in the skin. Proliferation of melanocytes is inhibited by Dimericine treatment and reduces the level of DNA damage following UVR exposure; physiological function (the T4 endonuclease V is a DNA repair enzyme)
Source tissue: melanocyte; skin
Names used: Dimericine; T4 endonuclease V